Antimycin A
Sus scrofa, Comparative Toxicogenomics Database, MeSH D000968

Antimycin A results in decreased uptake of protein:
- AMBP (PMID 9019736)

Interactions in context:
- [Antimycin A co-treated with Deoxyglucose] results in increased expression of BAX protein (PMID 25087994)
- Quercetin inhibits the reaction [[Antimycin A co-treated with Deoxyglucose] results in increased expression of BAX protein] (PMID 25087994)
- [Antimycin A co-treated with Deoxyglucose] results in decreased phosphorylation of MTOR protein (PMID 25087994)
- Quercetin promotes the reaction [[Antimycin A co-treated with Deoxyglucose] results in decreased phosphorylation of MTOR protein] (PMID 25087994)

Effects on cell and tissue processes:
- 3-methyladenine inhibits the reaction [Quercetin inhibits the reaction [[Antimycin A co-treated with Deoxyglucose] results in increased apoptotic process]], in Kidney Tubules, Proximal, Cell Line (PMID 25087994)
- [Antimycin A co-treated with Deoxyglucose] results in increased apoptotic process, in Kidney Tubules, Proximal, Cell Line (PMID 25087994)
- benzoylcarbonyl-aspartyl-glutamyl-valyl-aspartyl-fluoromethyl ketone inhibits the reaction [3-methyladenine inhibits the reaction [Quercetin inhibits the reaction [[Antimycin A co-treated with Deoxyglucose] results in increased apoptotic process]]], in Kidney Tubules, Proximal, Cell Line (PMID 25087994)
- Quercetin inhibits the reaction [[Antimycin A co-treated with Deoxyglucose] results in increased apoptotic process], in Kidney Tubules, Proximal, Cell Line (PMID 25087994)
- [Antimycin A co-treated with Deoxyglucose] results in increased negative regulation of mitotic cell cycle, in Kidney Tubules, Proximal, Cell Line (PMID 25087994)
- PRKAA1 protein affects the reaction [Quercetin inhibits the reaction [[Antimycin A co-treated with Deoxyglucose] results in increased negative regulation of mitotic cell cycle]], in Kidney Tubules, Proximal, Cell Line (PMID 25087994)
- Quercetin inhibits the reaction [[Antimycin A co-treated with Deoxyglucose] results in increased negative regulation of mitotic cell cycle], in Kidney Tubules, Proximal, Cell Line (PMID 25087994)
